CellML model, repository ModellingWebLab/weblab-fc: Adult Rat Left Ventricular Myocyte Model, 2001

Publication: PMID 11720973

This CellML version of the model represents the endocardial cell. The model has been checked in COR, OpenCell and JSim and it runs in all three to recreate the published results. The units have been checked and are consistent. Thank you to Frank Sachse for his helpful feedback and careful code checking.
ABSTRACT: Mathematical models were developed to reconstruct the action potentials (AP) recorded in epicardial and endocardial myocytes isolated from the adult rat left ventricle. The main goal was to obtain additional insight into the ionic mechanisms responsible for the transmural AP heterogeneity. The simulation results support the hypothesis that the smaller density and the slower reactivation kinetics of the Ca(2+)-independent transient outward K(+) current (I(t)) in the endocardial myocytes can account for the longer action potential duration (APD), and more prominent rate dependence in that cell type. The larger density of the Na(+) current (I(Na)) in the endocardial myocytes results in a faster upstroke (dV/dt(max)). This, in addition to the smaller magnitude of I(t), is responsible for the larger peak overshoot of the simulated endocardial AP. The prolonged APD in the endocardial cell also leads to an enhanced amplitude of the sustained K(+) current (I(ss)), and a larger influx of Ca(2+) ions via the L-type Ca(2+) current (I(CaL)). The latter results in an increased sarcoplasmic reticulum (SR) load, which is mainly responsible for the higher peak systolic value of the Ca(2+) transient [Ca(2+)](i), and the resultant increase in the Na(+)-Ca(2+) exchanger (I(NaCa)) activity, associated with the simulated endocardial AP. In combination, these calculations provide novel, quantitative insights into the repolarization process and its naturally occurring transmural variations in the rat left ventricle.
The complete original paper reference is cited below:
A Mathematical Model of Action Potential Heterogeneity in Adult Rat Left Ventricular Myocytes, Sandeep V. Pandit, Robert B. Clark, Wayne R. Giles and Semahat S. Demir, 2001, Biophysical Journal, 81, 3029-3051. PubMed ID: 11720973

Component membrane
  values: V = -80.5015 millivolt, R = 8314.5 millijoule per mole kelvin, T = 295 kelvin, F = 96487 coulomb per mole, Cm = 0.0001 microF, stim_start = 0.1 second, stim_end = 10 second, stim_period = 1 second, stim_duration = 0.005 second, stim_amplitude = -0.6 nanoA
  i_Stim = {stim_amplitude if time >= stim_start and time <= stim_end and time - stim_start - floor((time - stim_start) / stim_period) * stim_period <= stim_duration; otherwise 0}
  d(V)/dtime = (-(i_Na + i_Ca_L + i_t + i_ss + i_f + i_K1 + i_B + i_NaK + i_NaCa + i_Ca_P + i_Stim)) / Cm
Component sodium_current
  values: g_Na = 0.8 microS, shift_INa_inact = 0 millivolt, perc_reduced_inact_for_IpNa = 0
  g_Na_endo = 1.33 * g_Na
  E_Na = R * T / F * ln(Na_o / Na_i)
  i_Na = g_Na_endo * m^3 * h * j * (V - E_Na)
Component sodium_current_m_gate
  values: m = 0.00416411
  m_infinity = 1 / (1 + exp((V + 45) / (-6.5)))
  tau_m = 0.00136 / (0.32 * (V + 47.13) / (1 - exp((-0.1) * (V + 47.13))) + 0.08 * exp((-V) / 11))
  d(m)/dtime = (m_infinity - m) / tau_m
Component sodium_current_h_gate
  values: h = 0.673561
  h_infinity = 1 * (1 - perc_reduced_inact_for_IpNa / 100) / (1 + exp((V + 76.1 - shift_INa_inact) / 6.07)) + perc_reduced_inact_for_IpNa / 100
  tau_h = {0.0004537 * (1 + exp((-(V + 10.66 - shift_INa_inact)) / 11.1)) if V >= -40; otherwise 0.00349 / (0.135 * exp((-(V + 80 - shift_INa_inact)) / 6.8) + 3.56 * exp(0.079 * (V - shift_INa_inact)) + 310000 * exp(0.35 * (V - shift_INa_inact)))}
  d(h)/dtime = (h_infinity - h) / tau_h
Component sodium_current_j_gate
  values: j = 0.672936
  j_infinity = 1 * (1 - perc_reduced_inact_for_IpNa / 100) / (1 + exp((V + 76.1 - shift_INa_inact) / 6.07)) + perc_reduced_inact_for_IpNa / 100
  tau_j = {0.01163 * (1 + exp((-0.1) * (V + 32 - shift_INa_inact))) / exp((-2.535e-07) * V) if V >= -40; otherwise 0.00349 / ((V + 37.78) / (1 + exp(0.311 * (V + 79.23))) * ((-127140) * exp(0.2444 * (V - shift_INa_inact)) - 3.474e-05 * exp((-0.04391) * (V - shift_INa_inact))) + 0.1212 * exp((-0.01052) * (V - shift_INa_inact)) / (1 + exp((-0.1378) * (V + 40.14))))}
  d(j)/dtime = (j_infinity - j) / tau_j
Component L_type_Ca_channel
  values: g_Ca_L = 0.031 microS, E_Ca_L = 65 millivolt
  i_Ca_L = g_Ca_L * d * ((0.9 + Ca_inact / 10) * f_11 + (0.1 - Ca_inact / 10) * f_12) * (V - E_Ca_L)
Component L_type_Ca_channel_d_gate
  values: d = 2.17108e-06
  d_infinity = 1 / (1 + exp((V + 15.3) / (-5)))
  tau_d = 0.00305 * exp((-0.0045) * (V + 7)^2) + 0.00105 * exp((-0.002) * (V - 18)^2) + 0.00025
  d(d)/dtime = (d_infinity - d) / tau_d
Component L_type_Ca_channel_f_11_gate
  values: f_11 = 0.999953
  f_11_infinity = 1 / (1 + exp((V + 26.7) / 5.4))
  tau_f_11 = 0.105 * exp(-((V + 45) / 12)^2) + 0.04 / (1 + exp((-V + 25) / 25)) + 0.015 / (1 + exp((V + 75) / 25)) + 0.0017
  d(f_11)/dtime = (f_11_infinity - f_11) / tau_f_11
Component L_type_Ca_channel_f_12_gate
  values: f_12 = 0.999953
  f_12_infinity = 1 / (1 + exp((V + 26.7) / 5.4))
  tau_f_12 = 0.041 * exp(-((V + 47) / 12)^2) + 0.08 / (1 + exp((V + 55) / (-5))) + 0.015 / (1 + exp((V + 75) / 25)) + 0.0017
  d(f_12)/dtime = (f_12_infinity - f_12) / tau_f_12
Component L_type_Ca_channel_Ca_inact_gate
  values: Ca_inact = 0.99131, tau_Ca_inact = 0.009 second
  Ca_inact_infinity = 1 / (1 + Ca_ss / 0.01)
  d(Ca_inact)/dtime = (Ca_inact_infinity - Ca_inact) / tau_Ca_inact
Component Ca_independent_transient_outward_K_current
  values: g_t = 0.035 microS, a_endo = 0.583, b_endo = 0.417
  g_t_endo = 0.4647 * g_t
  E_K = R * T / F * ln(K_o / K_i)
  i_t = g_t_endo * r * (a_endo * s + b_endo * s_slow) * (V - E_K)
Component Ca_independent_transient_outward_K_current_r_gate
  values: r = 0.00219152
  r_infinity = 1 / (1 + exp((V + 10.6) / (-11.42)))
  tau_r = 1 / (45.16 * exp(0.03577 * (V + 50)) + 98.9 * exp((-0.1) * (V + 38)))
  d(r)/dtime = (r_infinity - r) / tau_r
Component Ca_independent_transient_outward_K_current_s_gate
  values: s = 0.984254
  s_infinity = 1 / (1 + exp((V + 45.3) / 6.8841))
  tau_s_endo = 0.55 * exp(-((V + 70) / 25)^2) + 0.049
  d(s)/dtime = (s_infinity - s) / tau_s_endo
Component Ca_independent_transient_outward_K_current_s_slow_gate
  values: s_slow = 0.64212
  s_slow_infinity = 1 / (1 + exp((V + 45.3) / 6.8841))
  tau_s_slow_endo = 3.3 * exp(-((V + 70) / 30)^2) + 0.049
  d(s_slow)/dtime = (s_slow_infinity - s_slow) / tau_s_slow_endo
Component steady_state_outward_K_current
  values: g_ss = 0.007 microS
  i_ss = g_ss * r_ss * s_ss * (V - E_K)
Component steady_state_outward_K_current_r_ss_gate
  values: r_ss = 0.00290717
  r_ss_infinity = 1 / (1 + exp((V + 11.5) / (-11.82)))
  tau_r_ss = 10 / (45.16 * exp(0.03577 * (V + 50)) + 98.9 * exp((-0.1) * (V + 38)))
  d(r_ss)/dtime = (r_ss_infinity - r_ss) / tau_r_ss
Component steady_state_outward_K_current_s_ss_gate
  values: s_ss = 0.314277
  s_ss_infinity = 1 / (1 + exp((V + 87.5) / 10.3))
  tau_s_ss = 2.1
  d(s_ss)/dtime = (s_ss_infinity - s_ss) / tau_s_ss
Component inward_rectifier
  values: g_K1 = 0.024 microS
  i_K1 = (48 / (exp((V + 37) / 25) + exp((V + 37) / (-25))) + 10) * 0.0001 / (1 + exp((V - (E_K + 76.77)) / (-17))) + g_K1 * (V - (E_K + 1.73)) / ((1 + exp(1.613 * F * (V - (E_K + 1.73)) / (R * T))) * (1 + exp((K_o - 0.9988) / (-0.124))))
Component hyperpolarisation_activated_current
  values: g_f = 0.00145 microS, f_Na = 0.2
  f_K = 1 - f_Na
  i_f_Na = g_f * y * f_Na * (V - E_Na)
  i_f_K = g_f * y * f_K * (V - E_K)
  i_f = i_f_Na + i_f_K
Component hyperpolarisation_activated_current_y_gate
  values: y = 0.00357871
  y_infinity = 1 / (1 + exp((V + 138.6) / 10.48))
  tau_y = 1 / (0.11885 * exp((V + 80) / 28.37) + 0.5623 * exp((V + 80) / (-14.19)))
  d(y)/dtime = (y_infinity - y) / tau_y
Component background_currents
  values: g_B_Na = 8.015e-05 microS, g_B_Ca = 3.24e-05 microS, g_B_K = 0.000138 microS
  E_Ca = 0.5 * R * T / F * ln(Ca_o / Ca_i)
  i_B_Na = g_B_Na * (V - E_Na)
  i_B_Ca = g_B_Ca * (V - E_Ca)
  i_B_K = g_B_K * (V - E_K)
  i_B = i_B_Na + i_B_Ca + i_B_K
Component sodium_potassium_pump
  values: i_NaK_max = 0.08 nanoA, K_m_K = 1.5 millimolar, K_m_Na = 10 millimolar
  sigma = (exp(Na_o / 67.3) - 1) / 7
  i_NaK = i_NaK_max / (1 + 0.1245 * exp((-0.1) * V * F / (R * T)) + 0.0365 * sigma * exp((-V) * F / (R * T))) * K_o / (K_o + K_m_K) / (1 + (K_m_Na / Na_i)^1.5)
Component sarcolemmal_calcium_pump_current
  values: i_Ca_P_max = 0.004 nanoA
  i_Ca_P = i_Ca_P_max * Ca_i / (Ca_i + 0.0004)
Component Na_Ca_ion_exchanger_current
  values: K_NaCa = 9.984e-06 nanoA millimolar 4, d_NaCa = 0.0001 millimolar 4, gamma_NaCa = 0.5
  i_NaCa = K_NaCa * (Na_i^3 * Ca_o * exp(0.03743 * V * gamma_NaCa) - Na_o^3 * Ca_i * exp(0.03743 * V * (gamma_NaCa - 1))) / (1 + d_NaCa * (Ca_i * Na_o^3 + Ca_o * Na_i^3))
Component SR_Ca_release_channel
  values: v1 = 1800 per second, k_a_plus = 1.215e+13 millimolar4 per second, k_a_minus = 576 per second, k_b_plus = 4.05e+09 millimolar3 per second, k_b_minus = 1930 per second, k_c_plus = 100 per second, k_c_minus = 0.8 per second, P_O1 = 0.000432755, P_O2 = 6.06254e-10, P_C1 = 0.634823, P_C2 = 0.364747, n = 4, m = 3
  d(P_C1)/dtime = (-k_a_plus) * Ca_ss^n * P_C1 + k_a_minus * P_O1
  d(P_O1)/dtime = k_a_plus * Ca_ss^n * P_C1 - (k_a_minus * P_O1 + k_b_plus * Ca_ss^m * P_O1 + k_c_plus * P_O1) + k_b_minus * P_O2 + k_c_minus * P_C2
  d(P_O2)/dtime = k_b_plus * Ca_ss^m * P_O1 - k_b_minus * P_O2
  d(P_C2)/dtime = k_c_plus * P_O1 - k_c_minus * P_C2
  J_rel = v1 * (P_O1 + P_O2) * (Ca_JSR - Ca_ss)
Component SERCA2a_pump
  values: K_fb = 0.000168 millimolar, K_rb = 3.29 millimolar, Vmaxf = 0.04 millimolar per second, Vmaxr = 0.9 millimolar per second, K_SR = 1, N_fb = 1.2, N_rb = 1
  fb = (Ca_i / K_fb)^N_fb
  rb = (Ca_NSR / K_rb)^N_rb
  J_up = K_SR * (Vmaxf * fb - Vmaxr * rb) / (1 + fb + rb)
Component intracellular_and_SR_Ca_fluxes
  values: tau_tr = 0.0005747 second, tau_xfer = 0.0267 second, HTRPNCa = 0.13943 millimolar, LTRPNCa = 0.0051619 millimolar, HTRPN_tot = 0.14 millimolar, LTRPN_tot = 0.07 millimolar, k_htrpn_plus = 200000 per millimolar per second, k_htrpn_minus = 0.066 per second, k_ltrpn_plus = 40000 per millimolar per second, k_ltrpn_minus = 40 per second
  J_tr = (Ca_NSR - Ca_JSR) / tau_tr
  J_xfer = (Ca_ss - Ca_i) / tau_xfer
  J_HTRPNCa = k_htrpn_plus * Ca_i * (HTRPN_tot - HTRPNCa) - k_htrpn_minus * HTRPNCa
  d(HTRPNCa)/dtime = k_htrpn_plus * Ca_i * (HTRPN_tot - HTRPNCa) - k_htrpn_minus * HTRPNCa
  J_LTRPNCa = k_ltrpn_plus * Ca_i * (LTRPN_tot - LTRPNCa) - k_ltrpn_minus * LTRPNCa
  d(LTRPNCa)/dtime = k_ltrpn_plus * Ca_i * (LTRPN_tot - LTRPNCa) - k_ltrpn_minus * LTRPNCa
  J_trpn = J_HTRPNCa + J_LTRPNCa
Component intracellular_ion_concentrations
  values: Na_i = 10.7352 millimolar, Ca_i = 7.90135e-05 millimolar, K_i = 139.275 millimolar, Ca_ss = 8.73721e-05 millimolar, conc_clamp = 1, Ca_JSR = 0.0660795 millimolar, Ca_NSR = 0.0660074 millimolar, V_myo = 9.36e-06 micro litre, V_JSR = 5.6e-08 micro litre, V_NSR = 5.04e-07 micro litre, V_SS = 1.2e-09 micro litre, K_mCMDN = 0.00238 millimolar, K_mCSQN = 0.8 millimolar, K_mEGTA = 0.00015 millimolar, CMDN_tot = 0.05 millimolar, CSQN_tot = 15 millimolar, EGTA_tot = 10 millimolar
  beta_i = 1 / (1 + CMDN_tot * K_mCMDN / (K_mCMDN + Ca_i)^2 + EGTA_tot * K_mEGTA / (K_mEGTA + Ca_i)^2)
  beta_SS = 1 / (1 + CMDN_tot * K_mCMDN / (K_mCMDN + Ca_ss)^2)
  beta_JSR = 1 / (1 + CSQN_tot * K_mCSQN / (K_mCSQN + Ca_JSR)^2)
  d(Ca_i)/dtime = beta_i * (J_xfer - (J_up + J_trpn + (i_B_Ca - 2 * i_NaCa + i_Ca_P) / (2 * V_myo * F)))
  d(Na_i)/dtime = (-conc_clamp) * (i_Na + i_B_Na + i_NaCa * 3 + i_NaK * 3 + i_f_Na) / (V_myo * F)
  d(K_i)/dtime = (-conc_clamp) * (i_ss + i_B_K + i_t + i_K1 + i_f_K + i_NaK * (-2)) / (V_myo * F)
  d(Ca_ss)/dtime = beta_SS * (J_rel * V_JSR / V_SS - J_xfer * V_myo / V_SS - i_Ca_L / (2 * V_SS * F))
  d(Ca_JSR)/dtime = beta_JSR * (J_tr - J_rel)
  d(Ca_NSR)/dtime = J_up * V_myo / V_NSR - J_tr * V_JSR / V_NSR
Component standard_ionic_concentrations
  values: Na_o = 140 millimolar, Ca_o = 1.2 millimolar, K_o = 5.4 millimolar